EC 3.2.1.140: lacto-N-biosidase (BRENDA) (part 1 of 2)

Sano, M.; Hayakawa, K.; Kato, I. Purification and characterization of an enzyme releasing lacto-N-biose from oligosaccharides with type 1 chain (1993), J. Biol. Chem., 268, 18560-18566.
Organisms: Streptomyces sp., Streptomyces sp. 142
Substrates and products: Galbeta1-3GlcNAcbeta1-3Galbeta1-4Glc-pyridylamine + H2O -> ? [Streptomyces sp., Streptomyces sp. 142]; p-nitrophenyl-lacto-N-bioside + H2O -> p-nitrophenol + lacto-N-biose [Streptomyces sp., Streptomyces sp. 142]; pyridylamine-oligosaccharides which have type 1 chains at the nonreducing terminus + H2O -> lacto-N-biose + ? (no reaction with pyridylamine-oligosaccharides which contain only type 2 chains. No reaction with oligosaccharides in which the non-reducing terminal Gal or the penultimate GlcNAc are replaced by fucose or sialic acid are) [Streptomyces sp., Streptomyces sp. 142]
Inhibitors (-): Fe3+ [Streptomyces sp.]; guanidine hydrochloride [Streptomyces sp.]; Hg2+ [Streptomyces sp.]; lacto-N-biose [Streptomyces sp.]
KM: 0.0068 mM for Galbeta1-3GlcNAcbeta1-3Galbeta1-4Glc-pyridylamine [Streptomyces sp.]
Specific activity: 18.97 µmol/min/mg [Streptomyces sp.]
Source tissue: culture medium [Streptomyces sp.]
Subunits: monomer (1 * 60000, SDS-PAGE) [Streptomyces sp.]
Molecular weight: 46000 Da (gel filtration) [Streptomyces sp.]; 60000 Da (1 * 60000, SDS-PAGE) [Streptomyces sp.]
pH optimum: 4.5 (p-nitrophenyl-beta-lacto-N-bioside) [Streptomyces sp.]; 5.5 (Galbeta1-3GlcNAcbeta1-3Galbeta1-4Glc-pyridylamine) [Streptomyces sp.]
Temperature optimum: 60 °C (p-nitrophenyl-beta-lacto-N-bioside) [Streptomyces sp.]
pH stability: 4-10 (4°C, 16 h, stable) [Streptomyces sp.]
Thermal stability: 45 °C (30 min, stable) [Streptomyces sp.]
Stability: dilution without Brij58 causes 30-50% inactivation [Streptomyces sp.]; stabilized by 0.05% Brij58, 0.05% Nonidet P-40 or 0.01% bovine serum albumin [Streptomyces sp.]
Storage: 4°C or -20°C, protein concentration 0.01 mg/ml or 0.00005 mg/ml, 0.05% Brij 58, stable for at least 6 months [Streptomyces sp.]

Sano, M.; Hayakawa, K.; Kato, I. An enzyme releasing lacto-N-biose from oligosaccharides (1992), Proc. Natl. Acad. Sci. USA, 89, 8512-8516.
Organisms: Streptomyces sp., Streptomyces sp. 142
Substrates and products: lacto-N-tetraose + H2O -> lactose + lacto-N-biose [Streptomyces sp., Streptomyces sp. 142]; no reaction with lacto-N-neotetraose, lacto-N-triose, sialyl lacto-N-tetraose, lacto-N-fucopentaose I, II, or III, asialo-GM1 tetrasaccharide, poly-N-acetyllactosamine [Streptomyces sp., Streptomyces sp. 142]; p-nitrophenyl-lacto-N-bioside + H2O -> p-nitrophenol + lacto-N-biose [Streptomyces sp., Streptomyces sp. 142]; pyridylamine-oligosaccharides which have type 1 chains at the nonreducing terminus + H2O -> lacto-N-biose + ? (product: from N-acetyllactosamine type of triantennary sugar chain with type 1 structure and N-avcetyllactosamine type of biantennary sugar chain is produced) [Streptomyces sp., Streptomyces sp. 142]
pH optimum: 5.5 [Streptomyces sp.]
Temperature optimum: 50 °C [Streptomyces sp.]
pH stability: 4-7 (4°C, 16 h, stable) [Streptomyces sp.]
Thermal stability: 50 °C (30 min, 20% loss of activity) [Streptomyces sp.]
Application: analysis (the enzyme may be useful in identifying type 1 structure in glycoconjugates and to distinguish type 1 oligosaccharides from type 2 oligosaccharides) [Streptomyces sp.]

Murata, T.; Inukai, T.; Suzuki, M.; Yamagishi, M.; Usui, A.T. Facile enzymatic conversion of lactose into lacto-N-tetraose and lacto-N-neotetraose (1999), Glycoconj. J., 16, 189-195.
Organisms: Microbacterium sp., Microbacterium sp. L-101
Substrates and products: Galbeta1-3GlcNAcbeta-p-nitrophenol + H2O -> Galbeta1-3GlcNAc + p-nitrophenol [Microbacterium sp., Microbacterium sp. L-101]; Galbeta1-3GlcNAcbeta-p-nitrophenol + lactose -> Galbeta1-3GlcNAcbeta1-3Galbeta1-4Glc + ? (product: Galbeta1-3GlcNAcbeta1-3Galbeta1-4Glc, i.e. lacto-neotetraose) [Microbacterium sp., Microbacterium sp. L-101]
Source tissue: culture medium [Microbacterium sp.]
Application: synthesis (synthesis of Galbeta(1-3)GlcNAcbeta(1-3)Galbeta(1-4)Glc, i.e. lacto-neotetraose) [Microbacterium sp.]

Wada, J.; Ando, T.; Kiyohara, M.; Ashida, H.; Kitaoka, M.; Yamaguchi, M.; Kumagai, H.; Katayama, T.; Yamamoto, K. Bifidobacterium bifidum lacto-N-biosidase, a critical enzyme for the degradation of human milk oligosaccharides with a type 1 structure (2008), Appl. Environ. Microbiol., 74, 3996-4004.
Organisms: Bifidobacterium bifidum, Bifidobacterium bifidum JCM 1254, Bifidobacterium longum, no activity in Bifidobacterium breve, no activity in Bifidobacterium catenulatum
Protein: lnbB (B3TLD6) (strain JCM1254 with highest activity, taken for gene sequencing and further characterization, also activity in strains JCM1255, and JCM7004) [Bifidobacterium bifidum]; lacto-N-biosidase activity is found in several bifidobacterial strains: strains Bifidobacterium bifidum JCM 1255 and JCM 7004, Bifidobacterium longum JCM 1217, JCM 1222, JCM 7045, but not in the other enteric bacteria, such as clostridia, bacteroides, and lactobacilli [Bifidobacterium bifidum JCM 1254]; enzyme activity in strains JCM1217, JCM1222, JCM7054, found in infant intestines; lacto-N-biosidase activity is found in several bifidobacterial strains: strains Bifidobacterium bifidum JCM 1254, JCM 1255, and JCM 7004, Bifidobacterium longum JCM 1217, JCM 1222, and JCM 7045, but not in the other enteric bacteria, such as clostridia, bacteroides, and lactobacilli [Bifidobacterium longum]; strains found in infant intestines, bacteria grown anaerobically in basal lactose medium, 37 degrees Celsius, enzyme assay 3 h - overnight, in 100 mM potassium phosphate buffer pH 7.0 and 4 mM substrate lacto-N-tetraose, HPLC with absorbance measurement of N-acetyl group at 214 nm [no activity in Bifidobacterium breve, no activity in Bifidobacterium catenulatum]
Natural substrates and products: D-Gal-(1,3)-beta-GlcNAc-(1,3)-beta-D-Gal-(1,4)-D-Glc + H2O -> lactose + D-galactosyl-beta-1,3-N-acetyl-D-glucosamine (lacto-N-tetraose, major component of human milk oligosaccharides; product: lacto-N-biose I) [Bifidobacterium longum, Bifidobacterium bifidum]
Substrates and products: D-Gal-(1,3)-beta-GlcNAc-(1,3)-beta-D-Gal-(1,4)-beta-D-Glc-pyridylamine + H2O -> ? (lacto-N-tetraose-pyridylamine, no activity on alpha-linked disaccharides, beta-linked p-nitrophenyl monosaccharides such as 4-nitrophenyl beta-D-N-acetylglucosamine and 4-nitrophenyl beta-D-N-acetyl-D-galactosamine, no activity on ganglioside GA1 structure with beta-linked galacto-N-biose, no activity on fucosylated forms of lacto-N-tetraose or lacto-N-neotetraose) [Bifidobacterium bifidum]; lacto-N-tetraose + H2O -> lactose + lacto-N-biose (lacto-N-tetraose is a major component of human milk oligosaccharides, substrate used to examine the LnbB activities in various bacterial strains) [Bifidobacterium longum, Bifidobacterium bifidum JCM 1254]; no activity on beta-linked p-nitrophenyl-monosaccharides, ganglioside GA1 structure with a beta-linked galacto-N-biose, fucosylated forms of lacto-N-tetraose or lacto-N-neoteraose [Bifidobacterium bifidum JCM 1254]; the recombinant enzyme shows substrate preference for the unmodified beta-linked lacto-biose I structure [Bifidobacterium bifidum JCM 1254]; p-nitrophenyl-Gal-(1,3)-beta-GalNAc + H2O -> ? (30% enzyme activity compared to p-nitrophenyl-Gal-(1,3)-beta-GlcNAc) [Bifidobacterium bifidum]; p-nitrophenyl-Gal-(1,3)-beta-GlcNAc + H2O -> ? (lacto-N-biosyl-beta-p-nitrophenyl, more genereal lacto-N-tetraose with 1-alcanols (methanol, ethanol, 1-propanol, 1-butanol) or p-nitrophenyl-beta-lacto-N-biose + lactose with enzyme) [Bifidobacterium bifidum]; p-nitrophenyl-Gal-(1,3)-beta-GlcNAc + H2O -> ? (30% relative activity compared to p-nitrophenyl-lacto-N-bioside) [Bifidobacterium bifidum JCM 1254]; p-nitrophenyl-lacto-N-bioside + H2O -> p-nitrophenol + lacto-N-biose (most active substrate) [Bifidobacterium bifidum JCM 1254]
KM: 0.0068 mM for p-nitrophenyl-Gal-(1,3)-beta-GlcNAc (pH 4.5, 25°C) [Bifidobacterium bifidum]; 0.068 mM for p-Nitrophenyl-lacto-N-bioside (pH 4.5, 25°C) [Bifidobacterium bifidum JCM 1254]
kcat: 89 s-1 for p-Nitrophenyl-lacto-N-bioside (pH 4.5, 25°C) [Bifidobacterium bifidum JCM 1254]; 89 s-1 for p-nitrophenyl-Gal-(1,3)-beta-GlcNAc (pH 4.5, 25°C) [Bifidobacterium bifidum]
Specific activity: enzyme activity in strains JCM1217, JCM1222, JCM7054, bacteria grown anaerobically in basal lactose medium, 37°C, enzyme assay 3 h - overnight, in 100 mM potassium phosphate buffer pH 7.0 and 4 mM substrate lacto-N-tetraose, HPLC with absorbance measurement of N-acetyl group at 214 nm [Bifidobacterium longum]
Variants: truncated enzyme without N-terminal signal peptide of 34 amino acids and C-terminal membrane anchor from 1065-1108 [Bifidobacterium bifidum]
Subunits: x * 120000, SDS-PAGE [Bifidobacterium bifidum]
Molecular weight: 110000 Da (apparent molecular mass, SDS-PAGE) [Bifidobacterium bifidum JCM 1254]; 112000 Da (truncated enzyme without signal peptide and membrane anchor, amino acids 35-1064, SDS-PAGE, and calculated from amino acids) [Bifidobacterium bifidum]; 112000 Da (calculated mass) [Bifidobacterium bifidum JCM 1254]; 120000 Da (full enzyme, calculated from 350 bp PCR product of 1,112 amino acids) [Bifidobacterium bifidum]; 120000 Da (predicted mass, 1112 amino acid residues. The deduced amino acid sequence contains a signal peptide and a membrane anchor at the N-terminal and C-terminal ends. This result strongly suggests that LnbB is a membrane-tethered protein with a large extracellular region) [Bifidobacterium bifidum JCM 1254]
pH optimum: 4.5 [Bifidobacterium longum]; 4.5 (for p-nitrophenyl-Gal-(1,3)-beta-GlcNAc, 50 mM buffers pH 2.5-6.0: citrate-phophate buffer, pH 6.0-8.0: sodium phosphate buffer, pH 8.0-9.0: Tris-HCl buffer) [Bifidobacterium bifidum]; 4.5 (p-nitrophenyl-lacto-N-bioside as substrate) [Bifidobacterium bifidum JCM 1254]; 6 (for D-Gal-(1,3)-beta-GlcNAc-(1,3)-beta-D-Gal-(1,4)-beta-D-Glc-pyridylamine, 50 mM buffers pH 2.5-6.0: citrate-phophate buffer, pH 6.0-8.0: sodium phosphate buffer, pH 8.0-9.0: Tris-HCl buffer) [Bifidobacterium bifidum]; 6 (using pyridylamino oligosaccharides as substrates) [Bifidobacterium bifidum JCM 1254]
Temperature optimum: 25 °C (assay at) [Bifidobacterium longum, Bifidobacterium bifidum JCM 1254]
pH stability: 4-9 [Bifidobacterium bifidum]; 4-9 (stable between pH 4 and 9) [Bifidobacterium bifidum JCM 1254]
Thermal stability: 40 °C (88% activity after 30 min incubation) [Bifidobacterium bifidum]; 40 °C (retains 88% activity after incubation at 40°C for 30 min) [Bifidobacterium bifidum JCM 1254]
Cloning: Bifidobacterium bifidum grown anaerobically in GAM medium, enzyme gene inserted into plasmid pMW118, expression of truncated form missing signal peptide and membrane anchor (era 35-1064) in Escherichia coli rosetta(DE3) pLacI with plasmid pET23b-lnbB, LB medium, 37°C [Bifidobacterium bifidum]; cloned in Escherichia coli Rosetta(DE3) [Bifidobacterium bifidum JCM 1254]
Purification: Ni2+-charged HiTrap chelating column chromatography, followed by superdex 200 10/300 GL column chromatography, purity determined by SDS-PAGE with Coomassie brilliant blue R250 staining [Bifidobacterium bifidum]; recombinant protein, as the C-terminally His6-tagged protein [Bifidobacterium bifidum JCM 1254]
Names used: lacto-N-biosidase [Bifidobacterium longum, Bifidobacterium bifidum]; LnbB [Bifidobacterium longum, Bifidobacterium bifidum, Bifidobacterium bifidum JCM 1254]

Hattie, M.; Debowski, A.W.; Stubbs, K.A. Development of tools to study lacto-N-biosidase: an important enzyme involved in the breakdown of human milk oligosaccharides (2012), ChemBioChem, 13, 1128-1131.
Organisms: Bifidobacterium bifidum
Natural substrates and products: human milk oligosaccharides are substrates and sole carbon source for Bifidobacterium bifidum colonizing the human intestinal tract. More than 130 types of human milk oligosaccharides have been isolated with the most abundant being lacto-N-tetraose, lacto-N-fucopentaose I, lacto-N-difucohexaose, and 2'-fucosyllactose
Substrates and products: 2'-fucosyllactose + H2O -> lactose + fucose (Fuc-alpha-(1->2)-Gal-beta-(1->4)-Glc); lacto-N-difucohexaose + H2O -> lactose + Fuc-alpha-(1->2)-Gal-beta-(1->3)[Fuc-alpha-(1->4)]GlcNAc (Fuc-alpha-(1->2)Gal-beta-(1->3)[Fuc-alpha-(1->4)]GlcNAc-beta-(1->3)-Gal-beta-(1->4)-Glc); lacto-N-fucopentaose I + H2O -> lactose + Fuc-alpha-(1->2)-Gal-beta-(1->3)-GlcNAc (Fuc-alpha-(1->2)-Gal-beta-(1->3)-GlcNAc-beta-(1->3)-Gal-beta-(1->4)-Glc); lacto-N-tetraose + H2O -> lactose + lacto-N-biose (Gal-beta-(1->3)-GlcNAc-beta-(1->3)-Gal-beta-(1->4)-Glc)
Inhibitors (-): N-acetylglucosamine-thiazoline
Function: metabolism (the enzyme is critical in the lacto-N-biose pathway); three realistic mechanistic alternatives exist for lacto-N-biosidases: substrate-assisted catalytic mechanism, or a mechanism involving the formation and breakdown of a covalent aglycosyl enzyme intermediate, or an inverting mechanism, overview. A key difference between these mechanistic alternatives is the involvement of the 2-acetamido group of the substrate. The lacto-N-biosidase-type enzyme uses a mechanism involving substrate-assisted catalysis from the 2-acetamido group of the substrate. Decrease in second-order rate constant, the carbonyl oxygen acts as a nucleophile, attacking the anomeric centre
Cloning: C-terminally His6-tagged enzyme
Names used: lacto-N-biosidase

Sakurama, H.; Kiyohara, M.; Wada, J.; Honda, Y.; Yamaguchi, M.; Fukiya, S.; Yokota, A.; Ashida, H.; Kumagai, H.; Kitaoka, M.; Yamamoto, K.; Katayama, T. Lacto-N-biosidase encoded by a novel gene of Bifidobacterium longum subspecies longum shows unique substrate specificity and requires a designated chaperone for its active expression (2013), J. Biol. Chem., 288, 25194-25206.
Organisms: Bifidobacterium longum, Bifidobacterium longum JCM 1217
Protein: lnbX (A0A024QYS6) (subsp. longum, gene LnbX and LnbY) [Bifidobacterium longum, Bifidobacterium longum JCM 1217]
Natural substrates and products: lacto-N-fucopentaose I + H2O -> lactose + Fuc-alpha-(1->2)-Gal-beta-(1->3)-GlcNAc (Fuc-alpha-(1->2)-Gal-beta-(1->3)-GlcNAc-beta-(1->3)-Gal-beta-(1->4)-Glc) [Bifidobacterium longum, Bifidobacterium longum JCM 1217]; lacto-N-tetraose + H2O -> lactose + lacto-N-biose (Gal-beta-(1->3)-GlcNAc-beta-(1->3)-Gal-beta-(1->4)-Glc) [Bifidobacterium longum, Bifidobacterium longum JCM 1217]; the native substrate are human milk oligosaccharides. Among the different structures, four molecular species, namely 2'-fucosyllactose, lacto-N-tetraose, lacto-N-fucopentaose I, and lacto-N-difucohexaose I, are most abundantly present and comprise more than 50% of the total oligosaccharides, unless the milk is derived from non-secretor or Lewis-negative subjects [Bifidobacterium longum, Bifidobacterium longum JCM 1217]; sialyllacto-N-tetraose a + H2O -> lactose + Fuc-alpha-(1->2)-Gal-beta-(1->3)[Fuc-alpha-(1->4)]GlcNAc (Neu5Ac-alpha-(2->3)-Gal-beta-(1->3)-GlcNAc-beta-(1->3)-Gal-beta-(1->4)-Gal) [Bifidobacterium longum, Bifidobacterium longum JCM 1217]
Substrates and products: 4-nitrophenyl-GalNAc-beta-(1->3)-GlcNAc + H2O -> 4-nitrophenol + GalNAc-beta-(1->3)-GlcNAc [Bifidobacterium longum]; 4-nitrophenyl-lacto-N-bioside + H2O -> 4-nitrophenol + lacto-N-biose [Bifidobacterium longum]; lacto-N-hexaose + H2O -> lactose + lacto-N-tetraose (Gal-beta-(1->3)-GlcNAc-beta-(1->3)-[Gal-beta-(1->4)-GlcNAc-beta-(1->6)]-beta-(1->4)-Glc) [Bifidobacterium longum]; the purified enzyme, which consists of LnbX only, hydrolyzes via a retaining mechanism the GlcNAcbeta-(1->3)-Gal linkage in lacto-N-tetraose, lacto-N-fucopentaose I, and sialyllacto-N-tetraose a. Inactive against lacto-N-neotetraose, lacto-N-triose II, lacto-N-fucopentaose II, and sialyllacto-N-tetraose b, substrate specificity, overview [Bifidobacterium longum, Bifidobacterium longum JCM 1217]
Metals and ions: Ca2+ (required for proper folding of the enzyme LnbX) [Bifidobacterium longum]; Mg2+ (required for proper folding of the enzyme LnbX) [Bifidobacterium longum]
Activators (+): protein LnbY (protein LnbY is absolutely required for proper folding of the enzyme LnbX and its activity. EDTA has no effect on the specific activity of the purified enzyme) [Bifidobacterium longum]
Inhibitors (-): EDTA does not affect the specific activity of the purified enzyme [Bifidobacterium longum]
KM: 0.119 mM for 4-nitrophenyl-lacto-N-bioside (recombinant enzyme, pH 5.4, 25°C) [Bifidobacterium longum]; 0.186 mM for 4-nitrophenyl-GalNAc-beta-(1->3)-GlcNAc (recombinant enzyme, pH 5.4, 25°C) [Bifidobacterium longum]; 0.401 mM for lacto-N-tetraose (recombinant enzyme, pH 5.4, 25°C) [Bifidobacterium longum]; 14.6 mM for lacto-N-fucopentaose I (recombinant enzyme, pH 5.4, 25°C) [Bifidobacterium longum]
kcat: 13.5 s-1 for lacto-N-fucopentaose I (recombinant enzyme, pH 5.4, 25°C) [Bifidobacterium longum]; 39.4 s-1 for 4-nitrophenyl-GalNAc-beta-(1->3)-GlcNAc (recombinant enzyme, pH 5.4, 25°C) [Bifidobacterium longum]; 96.1 s-1 for 4-nitrophenyl-lacto-N-bioside (recombinant enzyme, pH 5.4, 25°C) [Bifidobacterium longum]; 113 s-1 for lacto-N-tetraose (recombinant enzyme, pH 5.4, 25°C) [Bifidobacterium longum]; 282 s-1 for lacto-N-tetraose (recombinant enzyme, pH 5.4, 25°C) [Bifidobacterium longum]
kcat/KM: 0.932 mM-1 s-1 for lacto-N-fucopentaose I (recombinant enzyme, pH 5.4, 25°C) [Bifidobacterium longum]; 211 mM-1 s-1 for 4-nitrophenyl-GalNAc-beta-(1->3)-GlcNAc (recombinant enzyme, pH 5.4, 25°C) [Bifidobacterium longum]; 282 mM-1 s-1 for lacto-N-tetraose (recombinant enzyme, pH 5.4, 25°C) [Bifidobacterium longum]; 806 mM-1 s-1 for 4-nitrophenyl-lacto-N-bioside (recombinant enzyme, pH 5.4, 25°C) [Bifidobacterium longum]
Specific activity: 37.2 µmol/min/mg (purified recombinant non-tagged enzyme, pH 5.4, 30°C) [Bifidobacterium longum]
Function: evolution (the LnbX protein is found only in Bifidobacterium bifidum, Bifidobacterium longum, and a few gut microbes, suggesting that the protein has evolved in specialized niches) [Bifidobacterium longum]
Subunits: dimer (2 * 161000, recombinant nontagged enzyme, SDS-PAGE) [Bifidobacterium longum]
Molecular weight: 161000 Da (2 * 161000, recombinant nontagged enzyme, SDS-PAGE) [Bifidobacterium longum]; 356000 Da (recombinant nontagged enzyme, gel filtration) [Bifidobacterium longum]
pH optimum: 5.4 [Bifidobacterium longum]
Temperature optimum: 60 °C [Bifidobacterium longum]
Cloning: gene lnbX, genomic library construction of Bifidobacterium longum strain JCM1217 in Escherichia coli strain DH5alpha, gene disruption and complementation analysis, recombinant expression of lnbX in non-tagged and C-terminally His-tagged form, coexpression with N-terminall His-tagged LnbY in Escherichia coli. The addition of His-tag to the C-terminus of the protein does not alter the enzymatic properties of LnbX [Bifidobacterium longum]
Purification: recombinant non-tagged enzyme 3.6fold from Escherichia coli by two different steps of anion exchange chromataography and hydrophobic interaction chromatography, followed by gel filtration. Recombinant His-tagged enzyme from Escherichia coli by nickel affinity and anion exchange chromatography, and gel filtration [Bifidobacterium longum]
Renaturation: In vitro refolding, overview. Denatured C-terminally His-tagged enzyme LnbX is refolded in the presence and absence of LnbY and metals Ca2and Mg2+. Purified LnbX is denatured in 6 M guanidine HCl. It is diluted 100fold by adding 50 mM HEPES buffer, pH 7.0, containing various concentrations of LnbY and metal ions 0.0-5.0 mM in a total volume of 0.5 ml, followed by immediate dialysis against HEPES buffer containing or not containing metal ions [Bifidobacterium longum]
Names used: BLLJ_1505 [Bifidobacterium longum]; BLLJ_1506 [Bifidobacterium longum]

Gotoh, A.; Katoh, T.; Sugiyama, Y.; Kurihara, S.; Honda, Y.; Sakurama, H.; Kambe, T.; Ashida, H.; Kitaoka, M.; Yamamoto, K.; Katayama, T. Novel substrate specificities of two lacto-N-biosidases towards beta-linked galacto-N-biose-containing oligosaccharides of globo H, Gb5, and GA1 (2015), Carbohydr. Res., 408, 18-24 .
Organisms: Bifidobacterium bifidum, Bifidobacterium longum subsp. Longum
Protein: lnbB (B3TLD6) [Bifidobacterium bifidum]; lnbX (A0A024QYS6) [Bifidobacterium longum subsp. Longum]
Natural substrates and products: lacto-N-tetraose + H2O -> lacto-N-biose + lactose [Bifidobacterium bifidum]; lacto-N-tetraose + H2O -> lacto-N-biose I + lactose [Bifidobacterium longum subsp. Longum]
Substrates and products: 4-nitrophenyl-beta-lacto-N-bioside + H2O -> 4-nitrophenol + lacto-N-biose [Bifidobacterium bifidum, Bifidobacterium longum subsp. Longum]; 4-nitrophenyl-Gal-beta-(1->3)-GalNAc + H2O -> 4-nitrophenol + Gal-beta-(1->3)-GalNAc [Bifidobacterium bifidum, Bifidobacterium longum subsp. Longum]; Fuc-alpha-(1->2)-Gal-beta-(1->3)-GalNAc-beta-(1->3)-Gal-alpha-(1->4)-Gal-beta-(1->4)-Glc + H2O -> Fuc-alpha-(1->2)-Gal-beta-(1->3)-GalNAc + Gal-alpha-(1->4)-Gal-beta-(1->4)-Glc (i.e. Globo H) [Bifidobacterium longum subsp. Longum]; Fuc-alpha-(1->2)-Gal-beta-(1->3)-GlcNAc-beta-(1->3)-Gal-beta-(1->4)-Glc + H2O -> Fuc-alpha-(1->2)-Gal-beta-(1->3)-GlcNAc + Gal-beta-(1->4)-Glc (i.e. LNFP I) [Bifidobacterium longum subsp. Longum]; Gal-beta-(1->3)-GalNAc-beta-(1->3)-Gal-alpha-(1->4)-Gal-beta-(1->4)-Glc + H2O -> Gal-beta-(1->3)-GalNAc + Gal-alpha-(1->4)-Gal-beta-(1->4)-Glc (i.e. Gb5) [Bifidobacterium bifidum, Bifidobacterium longum subsp. Longum]; Gal-beta-(1->3)-GalNAc-beta-(1->4)-Gal-beta-(1->4)-Glc + H2O -> Gal-beta-(1->3)-GlcNAc + Gal-beta-(1->4)-Glc (i.e. GA1) [Bifidobacterium bifidum]; Gal-beta-(1->3)-GlcNAc-beta-(1->3)-Gal-beta-(1->4)-Glc + H2O -> Gal-beta-(1->3)-GlcNAc + Gal-beta-(1->4)-Glc (i.e. LNT) [Bifidobacterium bifidum, Bifidobacterium longum subsp. Longum]; LnbB, a member of the glycoside hydrolase family 20 isolated from Bifidobacterium bifidum, releases Galbeta1-3GalNAc (GNB) from Gb5 and GA1 oligosaccharides. Substrate specificity, overview. Glycan-scavenging activity of LnbB, i.e. the activity of the enzyme towards the oligosaccharides of globo- and ganglio-series sphingolipids. Activity of GH20 LnbB towards Gb5 oligosaccharide is significantly low. No activity with Fuc-alpha-(1->2)-Gal-beta-(1->3)-GalNAc-beta-(1->3)-Gal-alpha-(1->4)-Gal-beta-(1->4)-Glc (Globo H) and Fuc-alpha-(1->2)Gal-beta-(1->3)-GlcNAc-beta-(1->3)-Gal-beta-(1->4)-Glc (LNFP I) [Bifidobacterium bifidum]; LnbX, a non-classified member of the glycoside hydrolase family, isolated from Bifidobacterium longum subsp. longum, liberates galacto-N-biose (GNB: Gal-beta-(1->3)-GalNAc) and 2'-fucosyl GNB (a type-4 trisaccharide) from Gb5 pentasaccharide and globo H hexasaccharide, respectively. Substrate specificity, overview. Glycan-scavenging activity of LnbX, i.e. the activity of the enzyme towards the oligosaccharides of globo- and ganglio-series sphingolipids. No activity with Gal-beta-(1->3)-GalNAc-beta-(1->4)-Gal-beta-(1->4)-Glc [Bifidobacterium longum subsp. Longum]
Inhibitors (-): no inhibition by Gal nor GlcNAc [Bifidobacterium bifidum, Bifidobacterium longum subsp. Longum]
KM: 0.005 mM for 4-nitrophenyl-Gal-beta-(1->3)-GalNAc (pH 6.0, 30°C) [Bifidobacterium longum subsp. Longum]; 0.0088 mM for Gal-beta-(1->3)-GalNAc-beta-(1->3)-Gal-alpha-(1->4)-Gal-beta-(1->4)-Glc (pH 6.0, 30°C) [Bifidobacterium bifidum]; 0.12 mM for 4-nitrophenyl-beta-lacto-N-bioside (pH 6.0, 30°C) [Bifidobacterium longum subsp. Longum]; 0.4 mM for Gal-beta-(1->3)-GlcNAc-beta-(1->3)-Gal-beta-(1->4)-Glc (pH 6.0, 25°C) [Bifidobacterium longum subsp. Longum]; 2.5 mM for Gal-beta-(1->3)-GalNAc-beta-(1->3)-Gal-alpha-(1->4)-Gal-beta-(1->4)-Glc (pH 6.0, 30°C) [Bifidobacterium longum subsp. Longum]; 15 mM for Fuc-alpha-(1->2)-Gal-beta-(1->3)-GlcNAc-beta-(1->3)-Gal-beta-(1->4)-Glc (pH 6.0, 25°C) [Bifidobacterium longum subsp. Longum]; 67 mM for Gal-beta-(1->3)-GlcNAc-beta-(1->3)-Gal-beta-(1->4)-Glc (pH 6.0, 25°C) [Bifidobacterium bifidum]
kcat: 0.29 s-1 for Gal-beta-(1->3)-GalNAc-beta-(1->3)-Gal-alpha-(1->4)-Gal-beta-(1->4)-Glc (pH 6.0, 30°C) [Bifidobacterium bifidum]; 0.84 s-1 for Gal-beta-(1->3)-GalNAc-beta-(1->3)-Gal-alpha-(1->4)-Gal-beta-(1->4)-Glc (pH 6.0, 30°C) [Bifidobacterium longum subsp. Longum]; 1.5 s-1 for 4-nitrophenyl-Gal-beta-(1->3)-GalNAc (pH 6.0, 30°C) [Bifidobacterium longum subsp. Longum]; 4.9 s-1 for 4-nitrophenyl-Gal-beta-(1->3)-GalNAc (pH 6.0, 30°C) [Bifidobacterium bifidum]; 14 s-1 for Fuc-alpha-(1->2)-Gal-beta-(1->3)-GlcNAc-beta-(1->3)-Gal-beta-(1->4)-Glc (pH 6.0, 25°C) [Bifidobacterium longum subsp. Longum]; 16 s-1 for 4-nitrophenyl-beta-lacto-N-bioside (pH 6.0, 30°C) [Bifidobacterium bifidum]; 42 s-1 for Gal-beta-(1->3)-GlcNAc-beta-(1->3)-Gal-beta-(1->4)-Glc (pH 6.0, 25°C) [Bifidobacterium bifidum]; 88 s-1 for 4-nitrophenyl-beta-lacto-N-bioside (pH 6.0, 30°C) [Bifidobacterium longum subsp. Longum]; 110 s-1 for Gal-beta-(1->3)-GlcNAc-beta-(1->3)-Gal-beta-(1->4)-Glc (pH 6.0, 25°C) [Bifidobacterium longum subsp. Longum]
kcat/KM: 0.336 mM-1 s-1 for Gal-beta-(1->3)-GalNAc-beta-(1->3)-Gal-alpha-(1->4)-Gal-beta-(1->4)-Glc (pH 6.0, 30°C) [Bifidobacterium longum subsp. Longum]; 0.63 mM-1 s-1 for Gal-beta-(1->3)-GlcNAc-beta-(1->3)-Gal-beta-(1->4)-Glc (pH 6.0, 25°C) [Bifidobacterium bifidum]; 0.93 mM-1 s-1 for Fuc-alpha-(1->2)-Gal-beta-(1->3)-GlcNAc-beta-(1->3)-Gal-beta-(1->4)-Glc (pH 6.0, 25°C) [Bifidobacterium longum subsp. Longum]; 39.96 mM-1 s-1 for Gal-beta-(1->3)-GalNAc-beta-(1->3)-Gal-alpha-(1->4)-Gal-beta-(1->4)-Glc (pH 6.0, 30°C) [Bifidobacterium bifidum]; 275 mM-1 s-1 for Gal-beta-(1->3)-GlcNAc-beta-(1->3)-Gal-beta-(1->4)-Glc (pH 6.0, 25°C) [Bifidobacterium longum subsp. Longum]; 300 mM-1 s-1 for 4-nitrophenyl-Gal-beta-(1->3)-GalNAc (pH 6.0, 30°C) [Bifidobacterium longum subsp. Longum]; 733.3 mM-1 s-1 for 4-nitrophenyl-beta-lacto-N-bioside (pH 6.0, 30°C) [Bifidobacterium longum subsp. Longum]
Function: evolution (LnbB is a member of the glycoside hydrolase family 20, GH20) [Bifidobacterium bifidum]; evolution (LnbX is a non-classified member of the glycoside hydrolase family) [Bifidobacterium longum subsp. Longum]; physiological function (lacto-N-biosidase is a key enzyme that degrades lacto-N-tetraose, a main component of human milk oligosaccharides (HMOs, the third-most abundant solid component in human milk), into lacto-N-biose I and lactose. . Enzymatic release of beta-linked GNB from natural substrates, these unique activities may play a role in modulating the microbial composition in the gut ecosystem) [Bifidobacterium bifidum]; physiological function (lacto-N-biosidase is a key enzyme that degrades lacto-N-tetraose, a main component of human milk oligosaccharides (HMOs, the third-most abundant solid component in human milk), into lacto-N-biose I and lactose. Enzymatic release of beta-linked Galbeta1-3GalNAc from natural substrates, these unique activities may play a role in modulating the microbial composition in the gut ecosystem) [Bifidobacterium longum subsp. Longum]
pH optimum: 6 (assay at) [Bifidobacterium bifidum, Bifidobacterium longum subsp. Longum]
Temperature optimum: 30 °C (assay at) [Bifidobacterium bifidum, Bifidobacterium longum subsp. Longum]
Cloning: recombinant expression of His-tagged enzyme in Escherichia coli strain BL21(DE3) [Bifidobacterium bifidum, Bifidobacterium longum subsp. Longum]
Purification: recombinant His-tagged enzyme from Escherichia coli strain BL21(DE3) [Bifidobacterium bifidum, Bifidobacterium longum subsp. Longum]
Names used: LnbB [Bifidobacterium bifidum]; LnbX [Bifidobacterium longum subsp. Longum]

Hattie, M.; Ito, T.; Debowski, A.W.; Arakawa, T.; Katayama, T.; Yamamoto, K.; Fushinobu, S.; Stubbs, K.A. Gaining insight into the catalysis by GH20 lacto-N-biosidase using small molecule inhibitors and structural analysis (2015), Chem. Commun. (Camb.), 51, 15008-15011 .
Organisms: Bifidobacterium bifidum
Protein: lnbB (B3TLD6)
Reaction and mechanism: beta-D-Gal-(1->3)-beta-D-GlcNAc-(1->3)-beta-D-Gal-(1->4)-D-Glc + H2O = beta-D-Gal-(1->3)-D-GlcNAc + beta-D-Gal-(1->4)-D-Glc (the enzyme performs a two-step catalytic mechanism involving substrate-assisted catalysis that forms a transient oxazoline or oxazolinium ion intermediate, mechanism overview)
Natural substrates and products: lacto-N-tetraose + H2O -> lacto-N-biose + lactose
Substrates and products: 4-methylumbelliferyl 2-acetamido-2-deoxy-3-O-(beta-D-galactopyranosyl)-D-glucopyranoside + H2O -> 4-methylumbelliferol + 2-acetamido-2-deoxy-3-O-(beta-D-galactopyranosyl)-D-glucopyranose
Inhibitors (-): 1,3-bis[4-(5,6-dimethyl-1H-benzimidazol-2-yl)phenyl]urea; 2-acetamido-2-deoxy-3-O-(beta-D-galactopyranosyl)-D-gluconohydroxyimino-1,5-lactone; 2-acetamido-3-O-(beta-D-galactopyranosyl)-1,5-imino-1,2,5-trideoxy-D-glucitol; 6-acetamido-6-deoxy-7-O-(beta-D-galactopyranosyl)castanospermine; 8-acetamido-8-deoxy-2-O-(beta-D-galactopyranosyl)australine; small molecule inhibitors docking to enzyme LnbB, compound synthesis, structure analysis and inhibition mode, NMR spectrometrci analysis, overview; O-(2-acetamido-2-deoxy-3-O-(beta-D-galactopyranosyl)-D-glucopyranosylidene)amino N-phenyl carbamate
Ki: 0.000091 mM for O-(2-acetamido-2-deoxy-3-O-(beta-D-galactopyranosyl)-D-glucopyranosylidene)amino N-phenyl carbamate (pH 4.5, 37°C); 0.000125 mM for 1,3-bis[4-(5,6-dimethyl-1H-benzimidazol-2-yl)phenyl]urea (pH 4.5, 37°C); 0.00052 mM for 6-acetamido-6-deoxy-7-O-(beta-D-galactopyranosyl)castanospermine (pH 4.5, 37°C); 0.00088 mM for 2-acetamido-3-O-(beta-D-galactopyranosyl)-1,5-imino-1,2,5-trideoxy-D-glucitol (pH 4.5, 37°C); 0.0077 mM for 2-acetamido-2-deoxy-3-O-(beta-D-galactopyranosyl)-D-gluconohydroxyimino-1,5-lactone (pH 4.5, 37°C); 0.052 mM for 8-acetamido-8-deoxy-2-O-(beta-D-galactopyranosyl)australine (pH 4.5, 37°C)
Function: evolution (the enzyme belongs to the glycosyl hydrolase family 20, GH20); physiological function (lacto-N-biosidase (LNBase), a beta-N-acetyl-hexosaminidase that liberates lacto-N-biose (LNB) from human milk oligosaccharides (HMOs), is important to the LNB pathway)
pH optimum: 4.5 (assay at)
Temperature optimum: 37 °C (assay at)
Crystal structure: purified enzyme in complex with inhibitors 2-acetamido-2-deoxy-3-O-(beta-D-galactopyranosyl)-D-gluconohydroxyimino-1,5-lactone, 2-acetamido-3-O-(beta-D-galactopyranosyl)-1,5-imino-1,2,5-trideoxy-D-glucitol, 6-acetamido-6-deoxy-7-O-(beta-D-galactopyranosyl)castanospermine, and 8-acetamido-8-deoxy-2-O-(beta-D-galactopyranosyl)australine, sitting drop vapor diffusion method, mixing of 0.001 ml of 10 mg/ml protein solution containing 0.1 mM ligand, with an equal volume of a reservoir solution containing 0.2 M potassium sodium tartrate tetrahydrate, 0.1 M sodium citrate, pH 5.6, and 2.0 M ammonium sulfate, 20°C, X-ray diffraction structure determination and analysis at 1.6-2.2 A resolution, modeling
Names used: BbLNBase; GH20 lacto-N-biosidase; LnbB